Quercetin (part 4 of 13)
Homo sapiens, Comparative Toxicogenomics Database, MeSH D011794

- Quercetin promotes the reaction [CDKN1A protein binds to CCNE1 protein] (PMID 12934110)
- Tamoxifen affects the reaction [Quercetin affects the expression of CCNE1 mRNA] (PMID 32530119)
- [Quercetin co-treated with Ascorbic Acid] results in increased expression of CD24 mRNA (PMID 17639512)
- Quercetin analog inhibits the reaction [[24-hydroxycholesterol co-treated with 27-hydroxycholesterol co-treated with cholest-5-en-3 beta,7 alpha-diol] results in increased expression of CD36 mRNA] (PMID 24802026)
- Quercetin analog inhibits the reaction [24-hydroxycholesterol results in increased expression of CD36 mRNA] (PMID 24802026)
- Quercetin analog inhibits the reaction [27-hydroxycholesterol results in increased expression of CD36 mRNA] (PMID 24802026)
- Quercetin analog inhibits the reaction [cholest-5-en-3 beta,7 alpha-diol results in increased expression of CD36 mRNA] (PMID 24802026)
- Quercetin inhibits the reaction [[24-hydroxycholesterol co-treated with 27-hydroxycholesterol co-treated with cholest-5-en-3 beta,7 alpha-diol] results in increased expression of CD36 mRNA] (PMID 24802026)
- Quercetin inhibits the reaction [27-hydroxycholesterol results in increased expression of CD36 mRNA] (PMID 24802026)
- Quercetin inhibits the reaction [[Methionine deficiency co-treated with Choline deficiency] results in increased expression of CD36 mRNA] (PMID 25712622)
- Quercetin inhibits the reaction [[Calcimycin co-treated with Tetradecanoylphorbol Acetate] results in increased expression of CD40 protein] (PMID 16601352)
- Quercetin inhibits the reaction [[CD40LG protein co-treated with CD40 protein] inhibits the reaction [EIF4E protein binds to EIF4EBP1 protein]] (PMID 15611226)
- Quercetin affects the reaction [N-Formylmethionine Leucyl-Phenylalanine results in increased expression of CD63 protein] (PMID 19887118)
- [Cisplatin co-treated with Quercetin] results in increased expression of CDC42 mRNA (PMID 27514524)
- [Quercetin co-treated with Ascorbic Acid] results in increased expression of CDC6 mRNA (PMID 17639512)
- Quercetin promotes the reaction [prolinedithiocarbamate results in increased expression of CDH1 protein] (PMID 27279714)
- Quercetin promotes the reaction [TLR4 protein affects the expression of CDH1 protein] (PMID 27279714)
- SHH protein inhibits the reaction [Quercetin results in increased expression of CDH1 protein] (PMID 33070227)
- Tamoxifen affects the reaction [Quercetin affects the expression of CDH1 mRNA] (PMID 32530119)
- SHH protein inhibits the reaction [Quercetin results in decreased expression of CDH2 protein] (PMID 33070227)
- Tamoxifen affects the reaction [Quercetin affects the expression of CDH2 mRNA] (PMID 32530119)
- [Cisplatin co-treated with Quercetin] results in increased expression of CDK2 mRNA (PMID 27514524)
- Quercetin inhibits the reaction [TNF protein results in increased activity of CDK2 protein] (PMID 12589822)
- Quercetin inhibits the reaction [TNF protein results in increased expression of CDK2 protein] (PMID 12589822)
- Quercetin promotes the reaction [CDKN1A protein binds to CDK2 protein] (PMID 11322924)
- Quercetin promotes the reaction [CDKN1B protein binds to CDK2 protein] (PMID 11322924)
- Quercetin inhibits the reaction [TNF protein results in increased activity of CDK4 protein] (PMID 12589822)
- Quercetin inhibits the reaction [TNF protein results in increased expression of CDK4 protein] (PMID 12589822)
- [bicalutamide co-treated with Curcumin co-treated with Quercetin] results in increased expression of CDKN1A protein (PMID 27132804)
- [bisphenol A co-treated with Quercetin metabolite] results in increased expression of CDKN1A mRNA (PMID 36982678)
- [Butyric Acid co-treated with Quercetin] results in increased expression of CDKN1A protein (PMID 25070040)
- CDKN1A protein affects the reaction [Quercetin results in increased expression of CDKN1A mRNA] (PMID 19958256, 19958256)
- CDKN1A protein affects the reaction [Quercetin results in increased expression of CDKN1A protein] (PMID 19958256)
- [Curcumin co-treated with Quercetin] results in increased expression of CDKN1A protein (PMID 27132804)
- Dihydrotestosterone inhibits the reaction [[Curcumin co-treated with Quercetin] results in increased expression of CDKN1A protein] (PMID 27132804)
- [Ellagic Acid co-treated with Quercetin] results in increased expression of CDKN1A mRNA (PMID 15735102)
- Ellagic Acid promotes the reaction [Quercetin results in increased expression of CDKN1A protein] (PMID 15735102)
- pifithrin inhibits the reaction [Ellagic Acid promotes the reaction [Quercetin results in increased expression of CDKN1A protein]] (PMID 15735102)
- pifithrin inhibits the reaction [Quercetin results in increased expression of CDKN1A protein] (PMID 15735102)
- [Quercetin co-treated with TNF protein] results in increased expression of CDKN1A protein (PMID 12589822)
- Quercetin inhibits the reaction [Hydrogen Peroxide results in increased expression of CDKN1A protein] (PMID 25108166)
- Tamoxifen affects the reaction [Quercetin affects the expression of CDKN1A mRNA] (PMID 32530119)
- [Cisplatin co-treated with Quercetin] results in increased expression of CDKN1B mRNA (PMID 27514524)
- [Curcumin co-treated with Quercetin] results in increased expression of CDKN1B protein (PMID 27132804)
- Dihydrotestosterone inhibits the reaction [[Curcumin co-treated with Quercetin] results in increased expression of CDKN1B protein] (PMID 27132804)
- [bisphenol A co-treated with Quercetin metabolite] results in decreased expression of CDKN2A mRNA (PMID 36982678)
- [Cisplatin co-treated with Quercetin] results in increased expression of CDKN2A mRNA (PMID 27514524)
- MIR22 inhibits the reaction [Quercetin inhibits the reaction [Lipopolysaccharides results in increased expression of CDKN2A protein]] (PMID 32329368)
- Quercetin inhibits the reaction [Lipopolysaccharides results in increased expression of CDKN2A protein] (PMID 32329368)
- [Cisplatin co-treated with Quercetin] results in increased expression of CDKN2B mRNA (PMID 27514524)
- Quercetin inhibits the reaction [benzyloxycarbonylleucyl-leucyl-leucine aldehyde results in increased expression of and results in increased localization of CEBPB protein] (PMID 11779194)
- Quercetin inhibits the reaction [CEBPB protein binds to PTGS2 promoter] (PMID 21857970)
- Quercetin inhibits the reaction [[Methionine deficiency co-treated with Choline deficiency] results in increased expression of CEBPB mRNA] (PMID 25712622)
- Quercetin inhibits the reaction [benzyloxycarbonylleucyl-leucyl-leucine aldehyde results in increased expression of and results in increased localization of CEBPD protein] (PMID 11779194)
- [Quercetin co-treated with Ascorbic Acid] results in decreased expression of CFB mRNA (PMID 17639512)
- benzyloxycarbonylleucyl-leucyl-leucine aldehyde inhibits the reaction [Quercetin results in decreased expression of CFLAR protein alternative form] (PMID 18980244)
- Quercetin results in increased phosphorylation of and results in increased activity of CHEK2 protein (PMID 19009557)
- [Cisplatin co-treated with Quercetin] results in increased expression of CHUK mRNA (PMID 27514524)
- Quercetin inhibits the reaction [TNF protein affects the localization of CHUK protein] (PMID 22452660)
- [Quercetin co-treated with Ascorbic Acid] results in increased expression of CIT mRNA (PMID 17639512)
- Quercetin results in increased expression of and affects the localization of CLDN4 protein (PMID 19297429)
- Quercetin inhibits the reaction [DEFA1 protein results in increased expression of COL1A1 mRNA] (PMID 19814765)
- Quercetin inhibits the reaction [DEFA1 protein results in increased secretion of COL1A1 protein] (PMID 19814765)
- Quercetin inhibits the reaction [DEFA2 protein results in increased expression of COL1A1 mRNA] (PMID 19814765)
- Quercetin inhibits the reaction [DEFA2 protein results in increased secretion of COL1A1 protein] (PMID 19814765)
- Quercetin inhibits the reaction [TGFB1 protein results in increased expression of COL1A1 mRNA] (PMID 21216973, 22871832)
- Quercetin inhibits the reaction [TNF protein results in decreased secretion of COL1A1 protein] (PMID 39127184)
- [Quercetin co-treated with COMT protein] results in decreased activity of DNMT1 protein (PMID 16037419)
- [Quercetin co-treated with Cisplatin] results in increased expression of COX6B1 mRNA (PMID 24999622)
- [Cisplatin co-treated with Quercetin] results in increased expression of CREBBP mRNA (PMID 27514524)
- Quercetin inhibits the reaction [[IL1B protein co-treated with IL6 protein] results in increased expression of and results in increased secretion of CRP protein] (PMID 17388968)
- Quercetin inhibits the reaction [[IL1B protein co-treated with IL6 protein] results in increased expression of CRP mRNA] (PMID 17388968)
- Quercetin inhibits the reaction [IL1B protein results in increased expression of CRP protein] (PMID 21601209)
- [Resveratrol co-treated with pterostilbene co-treated with Quercetin co-treated with tocotrienol, delta co-treated with Niacin] results in decreased expression of CRP protein (PMID 24319627)
- 1,2-bis(2-aminophenoxy)ethane N,N,N',N'-tetraacetic acid acetoxymethyl ester inhibits the reaction [Quercetin results in increased secretion of CSF2 protein] (PMID 18346843)
- 1-(6-((3-methoxyestra-1,3,5(10)-trien-17-yl)amino)hexyl)-1H-pyrrole-2,5-dione inhibits the reaction [Quercetin results in increased secretion of CSF2 protein] (PMID 18346843)
- bisindolylmaleimide I inhibits the reaction [Quercetin results in increased secretion of CSF2 protein] (PMID 18346843)
- Brefeldin A inhibits the reaction [Quercetin results in increased secretion of CSF2 protein] (PMID 18346843)
- Colchicine inhibits the reaction [Quercetin results in increased secretion of CSF2 protein] (PMID 18346843)
- Cytochalasin B inhibits the reaction [Quercetin results in increased secretion of CSF2 protein] (PMID 18346843)
- Egtazic Acid inhibits the reaction [Quercetin results in increased secretion of CSF2 protein] (PMID 18346843)
- Monensin inhibits the reaction [Quercetin results in increased secretion of CSF2 protein] (PMID 18346843)
- Nocodazole inhibits the reaction [Quercetin results in increased secretion of CSF2 protein] (PMID 18346843)
- Quercetin inhibits the reaction [IL1B protein results in increased secretion of CSF2 protein] (PMID 15180920)
- U 0126 inhibits the reaction [Quercetin results in increased secretion of CSF2 protein] (PMID 18346843)
- FZD4 protein inhibits the reaction [Quercetin results in decreased expression of CTNNB1 protein] (PMID 34219513)
- FZD4 protein promotes the reaction [Lithium Chloride inhibits the reaction [Quercetin results in decreased expression of CTNNB1 protein]] (PMID 34219513)
- Lithium Chloride inhibits the reaction [Quercetin results in decreased expression of CTNNB1 protein] (PMID 34219513)
- Quercetin inhibits the reaction [CTNNB1 protein binds to TCF4 protein] (PMID 15670774)
- Quercetin inhibits the reaction [DEFA1 protein results in decreased phosphorylation of and results in increased activity of CTNNB1 protein] (PMID 19814765)
- Quercetin inhibits the reaction [DEFA2 protein results in decreased phosphorylation of and results in increased activity of CTNNB1 protein] (PMID 19814765)
- Quercetin inhibits the reaction [PLAUR protein results in increased expression of and results in decreased phosphorylation of CTNNB1 protein] (PMID 22511755)
- [Quercetin results in increased activity of SIRT1 protein] which results in decreased expression of CTNNB1 protein (PMID 22245592)
- Quercetin inhibits the reaction [Estradiol results in increased expression of CTSD mRNA] (PMID 10376965)
- Quercetin inhibits the reaction [Genistein results in increased expression of CTSD mRNA] (PMID 10376965)
- [Quercetin co-treated with Ascorbic Acid] results in decreased expression of CTSO mRNA (PMID 17639512)
- Quercetin inhibits the reaction [PD168393 results in increased expression of CXCL10 mRNA] (PMID 21967610)
- Quercetin inhibits the reaction [S100B protein results in increased expression of CXCL10 mRNA] (PMID 17103373)
- Quercetin inhibits the reaction [[TNF protein co-treated with IFNG protein] results in increased secretion of CXCL10 protein] (PMID 21756928)
- Quercetin inhibits the reaction [TNF protein results in increased secretion of CXCL10 protein] (PMID 26066604)
- Quercetin promotes the reaction [leptomycin B results in decreased secretion of CXCL10 protein] (PMID 21967610)
- Quercetin analog inhibits the reaction [[24-hydroxycholesterol co-treated with 27-hydroxycholesterol co-treated with cholest-5-en-3 beta,7 alpha-diol] results in increased expression of CXCL8 mRNA] (PMID 24802026)
- Quercetin analog inhibits the reaction [24-hydroxycholesterol results in increased expression of CXCL8 mRNA] (PMID 24802026)
- Quercetin analog inhibits the reaction [cholest-5-en-3 beta,7 alpha-diol results in increased expression of CXCL8 mRNA] (PMID 24802026)
- [Quercetin co-treated with dinitrophenyl-human serum albumin conjugate] affects the secretion of CXCL8 protein (PMID 31672514)
- [Quercetin co-treated with TGFA protein] results in increased expression of CXCL8 mRNA (PMID 21756928)
- Quercetin inhibits the reaction [cholest-5-en-3 beta,7 alpha-diol results in increased expression of CXCL8 mRNA] (PMID 24802026)
- Quercetin inhibits the reaction [Hydrogen Peroxide results in increased expression of CXCL8 mRNA] (PMID 9292787)
- Quercetin inhibits the reaction [IL1B protein results in increased secretion of CXCL8 protein] (PMID 15180920)
- Quercetin inhibits the reaction [leptomycin B results in increased secretion of CXCL8 protein] (PMID 21967610)
- Quercetin inhibits the reaction [lipopolysaccharide, E coli O55-B5 results in increased expression of CXCL8 mRNA] (PMID 21756928)
- Quercetin inhibits the reaction [Lipopolysaccharides results in increased secretion of CXCL8 protein] (PMID 17884996)
- Quercetin inhibits the reaction [ochratoxin A results in increased expression of CXCL8 protein] (PMID 25532488)
- Quercetin inhibits the reaction [Oleic Acid results in increased expression of CXCL8 protein] (PMID 23348005)
- Quercetin inhibits the reaction [[Tetradecanoylphorbol Acetate co-treated with Calcimycin] results in increased expression of CXCL8 mRNA] (PMID 17588137, 18958421)
- Quercetin inhibits the reaction [[Tetradecanoylphorbol Acetate co-treated with Calcimycin] results in increased secretion of CXCL8 protein] (PMID 17588137, 18958421)
- Quercetin inhibits the reaction [Tetradecanoylphorbol Acetate results in increased expression of CXCL8 mRNA] (PMID 20438634)
- Quercetin inhibits the reaction [Tetradecanoylphorbol Acetate results in increased secretion of CXCL8 protein] (PMID 19135038)
- Quercetin inhibits the reaction [[TNF protein co-treated with IFNG protein] results in increased secretion of CXCL8 protein] (PMID 21756928)
- Quercetin inhibits the reaction [TNF protein results in increased expression of CXCL8 mRNA] (PMID 9292787)
- Quercetin inhibits the reaction [TNF protein results in increased expression of CXCL8 protein] (PMID 16794257)
- Quercetin inhibits the reaction [TNF protein results in increased secretion of CXCL8 protein] (PMID 26066604)
- [Silver analog co-treated with Quercetin] results in decreased secretion of CXCL8 protein (PMID 27113704)
- Quercetin inhibits the reaction [o,p'-DDT results in increased expression of CYBA mRNA] (PMID 35122929)
- Quercetin inhibits the reaction [o,p'-DDT results in increased expression of CYBB mRNA] (PMID 35122929)
- [Vitamin E co-treated with Quercetin co-treated with kaempferol co-treated with 3,4-dihydroxyphenylethanol] results in increased expression of CYCB mRNA (PMID 16797527)
- Quercetin inhibits the reaction [o,p'-DDT results in increased expression of CYCS protein] (PMID 35122929)
- Quercetin promotes the reaction [TNFSF10 protein affects the localization of CYCS protein] (PMID 23711929)
- [Tamoxifen co-treated with Quercetin] affects the expression of CYCS protein (PMID 32530119)
- Dactinomycin inhibits the reaction [Quercetin results in increased expression of CYP1A1 mRNA] (PMID 10359656)
- kaempferol promotes the reaction [Quercetin results in increased expression of CYP1A1 mRNA] (PMID 21256954)
- [Quercetin co-treated with Ascorbic Acid] results in increased expression of CYP1A1 mRNA (PMID 17639512)
- [Quercetin co-treated with kaempferol co-treated with 3-methylquercetin] affects the activity of CYP1A1 protein (PMID 21329749)
- [Quercetin co-treated with kaempferol co-treated with 3-methylquercetin co-treated with ginkgolide A co-treated with ginkgolide B co-treated with ginkgolide C co-treated with ginkgolide J co-treated with bilobalide] affects the activity of CYP1A1 protein (PMID 21329749)
- [Quercetin co-treated with kaempferol co-treated with 3-methylquercetin co-treated with ginkgolide A co-treated with ginkgolide B co-treated with ginkgolide C co-treated with ginkgolide J co-treated with bilobalide] inhibits the reaction [Benzo(a)pyrene results in increased activity of CYP1A1 protein] (PMID 21329749)
- [Quercetin co-treated with kaempferol co-treated with 3-methylquercetin co-treated with ginkgolide A co-treated with ginkgolide B co-treated with ginkgolide C co-treated with ginkgolide J co-treated with bilobalide] inhibits the reaction [Tetrachlorodibenzodioxin results in increased activity of CYP1A1 protein] (PMID 21329749)
- [Quercetin co-treated with kaempferol co-treated with 3-methylquercetin] inhibits the reaction [Benzo(a)pyrene results in increased activity of CYP1A1 protein] (PMID 21329749)
- [Quercetin co-treated with kaempferol co-treated with 3-methylquercetin] inhibits the reaction [Tetrachlorodibenzodioxin results in increased activity of CYP1A1 protein] (PMID 21329749)
- Quercetin inhibits the reaction [6-formylindolo(3,2-b)carbazole results in increased activity of CYP1A1 protein] (PMID 22867086)
- Quercetin inhibits the reaction [Benzo(a)pyrene results in increased activity of CYP1A1 protein] (PMID 21329749)
- Quercetin inhibits the reaction [Benzo(a)pyrene results in increased expression of CYP1A1 mRNA] (PMID 10693172)
- Quercetin inhibits the reaction [Benzo(a)pyrene results in increased expression of CYP1A1 protein] (PMID 10693172)
- Quercetin inhibits the reaction [CYP1A1 protein affects the metabolism of 7,8-Dihydro-7,8-dihydroxybenzo(a)pyrene 9,10-oxide] (PMID 15618000)
- Quercetin inhibits the reaction [CYP1A1 protein affects the metabolism of benzo(a)pyrene 7,8-dihydrodiol] (PMID 14633740)
- Quercetin inhibits the reaction [CYP1A1 protein polymorphism affects the metabolism of 7,8-Dihydro-7,8-dihydroxybenzo(a)pyrene 9,10-oxide] (PMID 15618000)
- Quercetin inhibits the reaction [Tetrachlorodibenzodioxin results in increased activity of CYP1A1 protein] (PMID 17177569)
- Quercetin inhibits the reaction [Tetrachlorodibenzodioxin results in increased expression of CYP1A1 mRNA] (PMID 17177569)
- Quercetin inhibits the reaction [Tetrachlorodibenzodioxin results in increased expression of CYP1A1 protein] (PMID 17177569)
- Quercetin promotes the reaction [6-formylindolo(3,2-b)carbazole results in increased expression of CYP1A1 mRNA] (PMID 22867086)
- Quercetin promotes the reaction [Benzo(a)pyrene results in increased expression of CYP1A1 protein] (PMID 21256954)
- Quercetin promotes the reaction [Quercetin results in increased expression of CYP1A1 mRNA] (PMID 21256954)
- Quercetin results in increased expression of and results in increased activity of CYP1A1 protein (PMID 21256954)
- Quercetin inhibits the reaction [Benzo(a)pyrene results in increased expression of CYP1A2 mRNA] (PMID 21256954)
- Quercetin inhibits the reaction [beta-apo-8'-carotenal promotes the reaction [Benzo(a)pyrene results in increased expression of CYP1A2 protein]] (PMID 16970932)
- Quercetin inhibits the reaction [beta-apo-8'-carotenal results in increased expression of CYP1A2 protein] (PMID 16970932)
- Quercetin inhibits the reaction [beta Carotene promotes the reaction [Benzo(a)pyrene results in increased expression of CYP1A2 protein]] (PMID 16970932)
- Quercetin inhibits the reaction [CYP1A2 protein results in increased oxidation of 3,3'-diindolylmethane] (PMID 16544949)
- Quercetin inhibits the reaction [[NADP co-treated with CYP1A2 protein co-treated with CYP2C8 protein co-treated with CYP2C9 protein co-treated with CYP2C19 protein co-treated with CYP2D6 protein co-treated with CYP3A4 protein co-treated with POR protein] results in increased metabolism of 1-(3-(4-phenoxyphenoxy)-2-oxopropyl)indole-5-carboxylic acid] (PMID 24120545)
- Quercetin promotes the reaction [JUND protein binds to CYP1A2 enhancer] (PMID 10620351)
- Quercetin promotes the reaction [JUN protein binds to CYP1A2 enhancer] (PMID 10620351)
- Quercetin binds to and results in decreased activity of CYP1B1 protein (PMID 21053930)
- VDR promotes the reaction [Quercetin results in increased expression of CYP24A1 mRNA] (PMID 26366751)
- [Quercetin co-treated with Ascorbic Acid] results in decreased expression of CYP2B7P mRNA (PMID 17639512)
- Quercetin inhibits the reaction [CYP2C8 protein results in increased metabolism of auriculasin] (PMID 31515991)
- Quercetin inhibits the reaction [[CYP2C8 protein results in increased metabolism of Chloroquine] which results in increased abundance of desethylchloroquine] (PMID 12967198)
- [Quercetin results in decreased activity of CYP2C8 protein] which results in decreased degradation of vanoxerine (PMID 11502731)
- Quercetin inhibits the reaction [CYP2C9 protein results in increased hydroxylation of Flurbiprofen] (PMID 21053930)
- Quercetin inhibits the reaction [[CYP2E1 protein results in increased susceptibility to Docosahexaenoic Acids] which results in increased phosphorylation of MAP2K4 protein] (PMID 16963249)
- Quercetin inhibits the reaction [Ethanol results in increased expression of and results in increased activity of CYP2E1 protein] (PMID 19325051)
- zinc protoporphyrin inhibits the reaction [Quercetin inhibits the reaction [Ethanol results in increased expression of and results in increased activity of CYP2E1 protein]] (PMID 19325051)
- Quercetin inhibits the reaction [Calcitriol results in increased activity of CYP3A4 protein] (PMID 19766177)
- Quercetin inhibits the reaction [CYP3A4 protein results in increased degradation of Hydrocortisone] (PMID 15266218)
- [Quercetin results in decreased activity of CYP3A4 protein] which results in decreased degradation of vanoxerine (PMID 11502731)
- VDR promotes the reaction [Quercetin results in increased expression of CYP3A4 mRNA] (PMID 26366751)
- Acetylcysteine inhibits the reaction [Quercetin results in increased expression of DDIT3 protein] (PMID 24612139)
- DDIT3 protein affects the reaction [Quercetin results in increased expression of TNFRSF10B protein] (PMID 24612139)
- DDIT3 protein affects the reaction [[TNFSF10 protein co-treated with Quercetin] results in increased cleavage of PARP1 protein] (PMID 24612139)
- pyrazolanthrone inhibits the reaction [Quercetin results in increased expression of DDIT3 protein] (PMID 24612139)
- Quercetin inhibits the reaction [Calcimycin results in increased expression of DDIT3 mRNA] (PMID 19428936)
- Quercetin inhibits the reaction [Thapsigargin results in increased expression of DDIT3 mRNA] (PMID 19428936)
- Quercetin inhibits the reaction [Tunicamycin results in increased expression of DDIT3 mRNA] (PMID 19428936)
- [TNFSF10 protein co-treated with Quercetin] results in increased expression of DDIT3 protein (PMID 24612139)
- [Quercetin co-treated with Ascorbic Acid] results in increased expression of DLGAP5 mRNA (PMID 17639512)
- [Quercetin co-treated with Ascorbic Acid] results in decreased expression of DNASE1 mRNA (PMID 17639512)
- Curcumin promotes the reaction [Quercetin results in increased activity of DNMT1 protein] (PMID 27132804)
- Quercetin promotes the reaction [Curcumin results in increased activity of DNMT1 protein] (PMID 27132804)
- [Quercetin co-treated with Ascorbic Acid] results in decreased expression of DPP4 mRNA (PMID 17639512)
- 2-(2-amino-3-methoxyphenyl)-4H-1-benzopyran-4-one inhibits the reaction [Quercetin results in increased expression of DSPP protein] (PMID 24102669)
- [Quercetin co-treated with Paraquat] results in increased expression of DUOX2 mRNA (PMID 22996356)
- [bisphenol A co-treated with Quercetin metabolite] results in decreased expression of E2F3 mRNA (PMID 36982678)
- Quercetin inhibits the reaction [Hydrogen Peroxide results in increased expression of EDN1 mRNA] (PMID 20021702)
- Quercetin inhibits the reaction [Hydrogen Peroxide results in increased expression of EDN1 protein] (PMID 11755377)
- Quercetin inhibits the reaction [Hydrogen Peroxide results in increased secretion of EDN1 protein] (PMID 20021702)
- EGF protein inhibits the reaction [Quercetin results in decreased phosphorylation of EGFR protein] (PMID 12168845)
- EGF protein inhibits the reaction [Quercetin results in decreased phosphorylation of PTK2 protein] (PMID 15135307)
- EGF protein results in increased susceptibility to Quercetin (PMID 14649542)
- Quercetin inhibits the reaction [EGF protein results in increased phosphorylation of and results in increased activity of EGFR protein] (PMID 15135307)
- Quercetin inhibits the reaction [EGF protein results in increased phosphorylation of EGFR protein] (PMID 10556937)
- Quercetin inhibits the reaction [EGF protein results in increased phosphorylation of ELK1 protein] (PMID 12888923)
- Quercetin inhibits the reaction [EGF protein results in increased phosphorylation of ERBB2 protein] (PMID 12888923)
- Quercetin inhibits the reaction [EGF protein results in increased phosphorylation of ERBB3 protein] (PMID 12888923)
- Quercetin inhibits the reaction [EGF protein results in increased phosphorylation of PTK2 protein] (PMID 15135307)
- Quercetin inhibits the reaction [EGF protein results in increased phosphorylation of RAF1 protein] (PMID 12888923)
- Quercetin inhibits the reaction [EGF protein results in increased secretion of MMP9 protein] (PMID 15135307)
- [Cisplatin co-treated with Quercetin] results in increased expression of EGFR mRNA (PMID 27514524)
- EGFR protein affects the susceptibility to Quercetin (PMID 12168845)
- Quercetin affects the activity of and results in decreased phosphorylation of EGFR protein (PMID 12168845)
- Quercetin inhibits the reaction [[TNF protein co-treated with IFNG protein] results in increased phosphorylation of EGFR protein] (PMID 21756928)
- Quercetin results in decreased phosphorylation of and results in increased activity of EGFR protein (PMID 15135307)
- [Quercetin results in increased activity of SIRT1 protein] which results in decreased expression of EGLN1 protein (PMID 22245592)
- [Quercetin co-treated with Ascorbic Acid] results in increased expression of EGLN3 mRNA (PMID 17639512)
- Quercetin inhibits the reaction [Calcimycin results in increased phosphorylation of EIF2A protein] (PMID 19428936)
- [Quercetin analog co-treated with Gold analog] results in decreased expression of EIF4E protein (PMID 27470402)
- Arachidonic Acid promotes the reaction [Quercetin results in decreased phosphorylation of EIF4EBP3 protein] (PMID 20551291)
- [Quercetin analog co-treated with Gold analog] results in increased expression of EIF4EBP3 protein (PMID 27470402)
- Quercetin inhibits the reaction [TGFA protein results in increased phosphorylation of ELK1 protein] (PMID 12888923)
- [Quercetin co-treated with Ascorbic Acid] results in increased expression of EMP1 mRNA (PMID 17639512)
- [Quercetin co-treated with Ascorbic Acid] results in increased expression of EMP3 mRNA (PMID 17639512)
- [Quercetin co-treated with Cisplatin] results in increased expression of ENDOG mRNA (PMID 24999622)
- Quercetin affects the reaction [N-Formylmethionine Leucyl-Phenylalanine results in increased expression of ENPP3 protein] (PMID 19887118)
- EP300 protein affects the reaction [[trichostatin A co-treated with Quercetin] results in increased expression of TNFRSF10B mRNA] (PMID 30958996)
- EP300 protein affects the reaction [[trichostatin A co-treated with Quercetin] results in increased expression of TNFRSF10B protein] (PMID 30958996)
- EP300 protein affects the reaction [[Vorinostat co-treated with Quercetin] results in increased expression of TNFRSF10B protein] (PMID 30958996)
- Quercetin inhibits the reaction [EP300 protein binds to PTGS2 promoter] (PMID 21857970)
- Quercetin promotes the reaction [Oxygen deficiency promotes the reaction [HIF1A protein binds to EP300 protein]] (PMID 20153296)
- [trichostatin A co-treated with Quercetin] results in increased expression of EP300 protein (PMID 30958996)
- [Vorinostat co-treated with Quercetin] results in increased expression of EP300 protein (PMID 30958996)
- ferrous sulfate inhibits the reaction [Quercetin results in increased expression of EPAS1 protein] (PMID 17973296)
- Iron inhibits the reaction [Quercetin results in increased expression of EPAS1 protein] (PMID 17973296)
- [Quercetin co-treated with Ascorbic Acid] results in decreased expression of EPHX1 mRNA (PMID 17639512)
- [Quercetin co-treated with Ascorbic Acid] results in decreased expression of EPHX2 mRNA (PMID 17639512)
- Quercetin inhibits the reaction [[lysophosphatidic acid co-treated with KITLG protein co-treated with EPO protein] results in increased expression of GATA1 mRNA] (PMID 21915944)
- Quercetin inhibits the reaction [[lysophosphatidic acid co-treated with KITLG protein co-treated with EPO protein] results in increased expression of TFRC mRNA] (PMID 21915944)
- Quercetin inhibits the reaction [[lysophosphatidic acid co-treated with KITLG protein co-treated with EPO protein] results in increased expression of TFRC protein] (PMID 21915944)
